iECOK1_1307: Glycerophospholipid Metabolism (part 2 of 2)
Organism: Escherichia coli IHE3034
246 reactions and 24 genes.

reaction | equation | compartment | EC | gene rule | PMID
2-acyl-glycerophospho-glycerol acyltransferase (n-C18:1) | 2-Acyl-sn-glycero-3-phosphoglycerol (n-C18:1) + ATP + Octadecenoate (n-C18:1) => AMP + Phosphatidylglycerol (dioctadec-11-enoyl, n-C18:1) + Diphosphate | cytosol | - | aas | -
Aldose reductase (acetol) | Acetol cytosol + H+ + Nicotinamide adenine dinucleotide - reduced => (R)-Propane-1,2-diol + Nicotinamide adenine dinucleotide | cytosol | - | gldA | -
Glycerophosphodiester phosphodiesterase (Glycerophosphoinositol) | Sn-Glycero-3-phospho-1-inositol + H2O => Glycerol 3-phosphate + H+ + Myo-Inositol | cytosol | 3.1.4.44 | ECOK1_3870 | -
Glycerophosphodiester phosphodiesterase (Glycerophosphoinositol) | Sn-Glycero-3-phospho-1-inositol + H2O => Glycerol 3-phosphate + H+ + Myo-Inositol | periplasm | 3.1.4.44 | glpQ | -
Glycerophosphodiester phosphodiesterase (Glycerophosphocholine) | Sn-Glycero-3-phosphocholine + H2O => Choline + Glycerol 3-phosphate + H+ | cytosol | 3.1.4.46, 3.1.4.2 | ECOK1_3870 | -
Glycerophosphodiester phosphodiesterase (Glycerophosphocholine) | Sn-Glycero-3-phosphocholine + H2O => Choline + Glycerol 3-phosphate + H+ | periplasm | 3.1.4.46, 3.1.4.2 | glpQ | -
Glycerophosphodiester phosphodiesterase (Glycerophosphoserine) | Glycerophosphoserine + H2O => Glycerol 3-phosphate + H+ + L-Serine | cytosol | 3.1.4.46 | ECOK1_3870 | -
Glycerophosphodiester phosphodiesterase (Glycerophosphoserine) | Glycerophosphoserine + H2O => Glycerol 3-phosphate + H+ + L-Serine | periplasm | 3.1.4.46 | glpQ | -
Lysophospholipase L2 (2-acylglycerophosphotidate, n-C12:0) | 2-dodecanoyl-sn-glycerol 3-phosphate + H2O => Dodecanoate (n-C12:0) + Glycerol 3-phosphate + 2 H+ | cytosol | 3.1.1.5 | pldB | -
Lysophospholipase L2 (2-acylglycerophosphotidate, n-C14:0) | 2-tetradecanoyl-sn-glycerol 3-phosphate + H2O => Glycerol 3-phosphate + 2 H+ + Tetradecanoate (n-C14:0) | cytosol | 3.1.1.5 | pldB | -
Lysophospholipase L2 (2-acylglycerophosphotidate, n-C14:1) | 2-tetradec-7-enoyl-sn-glycerol 3-phosphate + H2O => Glycerol 3-phosphate + 2 H+ + Tetradecenoate (n-C14:1) | cytosol | 3.1.1.5 | pldB | -
Lysophospholipase L2 (2-acylglycerophosphotidate, n-C16:0) | 2-hexadecanoyl-sn-glycerol 3-phosphate + H2O => Glycerol 3-phosphate + 2 H+ + Hexadecanoate (n-C16:0) | cytosol | 3.1.1.5 | pldB | -
Lysophospholipase L2 (2-acylglycerophosphotidate, n-C16:1) | 2-hexadec-9-enoyl-sn-glycerol 3-phosphate + H2O => Glycerol 3-phosphate + 2 H+ + Hexadecenoate (n-C16:1) | cytosol | - | pldB | -
Lysophospholipase L2 (2-acylglycerophosphotidate, n-C18:0) | 2-octadecanoyl-sn-glycerol 3-phosphate + H2O => Glycerol 3-phosphate + 2 H+ + Octadecanoate (n-C18:0) | cytosol | 3.1.1.5 | pldB | -
Lysophospholipase L2 (2-acylglycerophosphotidate, n-C18:1) | 2-octadec-11-enoyl-sn-glycerol 3-phosphate + H2O => Glycerol 3-phosphate + 2 H+ + Octadecenoate (n-C18:1) | cytosol | - | pldB | -
Lysophospholipase L2 (2-acylglycerophosphoethanolamine, n-C12:0) | 2-Acyl-sn-glycero-3-phosphoethanolamine (n-C12:0) + H2O => Dodecanoate (n-C12:0) + Sn-Glycero-3-phosphoethanolamine + H+ | cytosol | - | pldB | -
Lysophospholipase L2 (2-acylglycerophosphoethanolamine, n-C14:0) | 2-Acyl-sn-glycero-3-phosphoethanolamine (n-C14:0) + H2O => Sn-Glycero-3-phosphoethanolamine + H+ + Tetradecanoate (n-C14:0) | cytosol | - | pldB | -
Lysophospholipase L2 (2-acylglycerophosphoethanolamine, n-C14:1) | 2-Acyl-sn-glycero-3-phosphoethanolamine (n-C14:1) + H2O => Sn-Glycero-3-phosphoethanolamine + H+ + Tetradecenoate (n-C14:1) | cytosol | - | pldB | -
Lysophospholipase L2 (2-acylglycerophosphoethanolamine, n-C16:0) | 2-Acyl-sn-glycero-3-phosphoethanolamine (n-C16:0) + H2O => Sn-Glycero-3-phosphoethanolamine + H+ + Hexadecanoate (n-C16:0) | cytosol | 3.1.1.5 | pldB | -
Lysophospholipase L2 (2-acylglycerophosphoethanolamine, n-C16:1) | 2-Acyl-sn-glycero-3-phosphoethanolamine (n-C16:1) + H2O => Sn-Glycero-3-phosphoethanolamine + H+ + Hexadecenoate (n-C16:1) | cytosol | - | pldB | -
Lysophospholipase L2 (2-acylglycerophosphoethanolamine, n-C18:0) | 2-Acyl-sn-glycero-3-phosphoethanolamine (n-C18:0) + H2O => Sn-Glycero-3-phosphoethanolamine + H+ + Octadecanoate (n-C18:0) | cytosol | 3.1.1.5 | pldB | -
Lysophospholipase L2 (2-acylglycerophosphoethanolamine, n-C18:1) | 2-Acyl-sn-glycero-3-phosphoethanolamine (n-C18:1) + H2O => Sn-Glycero-3-phosphoethanolamine + H+ + Octadecenoate (n-C18:1) | cytosol | - | pldB | -
Lysophospholipase L2 (2-acylglycerophosphoglycerol, n-C12:0) | 2-Acyl-sn-glycero-3-phosphoglycerol (n-C12:0) + H2O => Dodecanoate (n-C12:0) + Glycerophosphoglycerol + H+ | cytosol | - | pldB | -
Lysophospholipase L2 (2-acylglycerophosphoglycerol, n-C14:0) | 2-Acyl-sn-glycero-3-phosphoglycerol (n-C14:0) + H2O => Glycerophosphoglycerol + H+ + Tetradecanoate (n-C14:0) | cytosol | - | pldB | -
Lysophospholipase L2 (2-acylglycerophosphoglycerol, n-C14:1) | 2-Acyl-sn-glycero-3-phosphoglycerol (n-C14:1) + H2O => Glycerophosphoglycerol + H+ + Tetradecenoate (n-C14:1) | cytosol | - | pldB | -
Lysophospholipase L2 (2-acylglycerophosphoglycerol, n-C16:0) | 2-Acyl-sn-glycero-3-phosphoglycerol (n-C16:0) + H2O => Glycerophosphoglycerol + H+ + Hexadecanoate (n-C16:0) | cytosol | - | pldB | -
Lysophospholipase L2 (2-acylglycerophosphoglycerol, n-C16:1) | 2-Acyl-sn-glycero-3-phosphoglycerol (n-C16:1) + H2O => Glycerophosphoglycerol + H+ + Hexadecenoate (n-C16:1) | cytosol | - | pldB | -
Lysophospholipase L2 (2-acylglycerophosphoglycerol, n-C18:0) | 2-Acyl-sn-glycero-3-phosphoglycerol (n-C18:0) + H2O => Glycerophosphoglycerol + H+ + Octadecanoate (n-C18:0) | cytosol | - | pldB | -
Lysophospholipase L2 (2-acylglycerophosphoglycerol, n-C18:1) | 2-Acyl-sn-glycero-3-phosphoglycerol (n-C18:1) + H2O => Glycerophosphoglycerol + H+ + Octadecenoate (n-C18:1) | cytosol | - | pldB | -
Phosphatidylglycerol phosphate phosphatase (periplasm, n-C14:0) | H2O + Phosphatidylglycerophosphate (didodecanoyl, n-C12:0) => Phosphatidylglycerol (didodecanoyl, n-C12:0) + Phosphate | periplasm | 3.1.3.27 | pgpA or pgpB | -
Cardiolipin synthase (periplasmic, n-C12:0) | 2 Phosphatidylglycerol (didodecanoyl, n-C12:0) <=> Cardiolipin (tetradodecanoyl, n-C12:0) + Glycerol | periplasm | - | ECOK1_0791 or cls | -
Cardiolipin hydrolase (periplasm, n-C12:0) | Cardiolipin (tetradodecanoyl, n-C12:0) + H2O => H+ + 1,2-didodecanoyl-sn-glycerol 3-phosphate + Phosphatidylglycerol (didodecanoyl, n-C12:0) | periplasm | - | - | -
Phosphatidate phosphatase (periplasmic, n-C12:0) | H2O + 1,2-didodecanoyl-sn-glycerol 3-phosphate => 1,2-Diacyl-sn-glycerol (didodecanoyl, n-C12:0) + Phosphate | periplasm | - | pgpB | -
Phospholipase A1 (phosphatidate, n-C12:0) (periplasm) | H2O + 1,2-didodecanoyl-sn-glycerol 3-phosphate => 2-dodecanoyl-sn-glycerol 3-phosphate + Dodecanoate (n-C12:0) | periplasm | 3.1.1.32 | pldA | -
Phospholipase A2 (phosphatidate, n-C12:0) (periplasm) | H2O + 1,2-didodecanoyl-sn-glycerol 3-phosphate => 1-dodecanoyl-sn-glycerol 3-phosphate + Dodecanoate (n-C12:0) + H+ | periplasm | 3.1.1.4 | pldA | -
Lysophospholipase L1 (2-acylglycerophosphotidate, n-C12:0) (periplasm) | 1-dodecanoyl-sn-glycerol 3-phosphate + H2O => Dodecanoate (n-C12:0) + Glycerol 3-phosphate + H+ | periplasm | 3.1.1.5 | tesA | -
Phospholipase A1 (phosphatidylglycerol, n-C12:0) (periplasm) | H2O + Phosphatidylglycerol (didodecanoyl, n-C12:0) => 2-Acyl-sn-glycero-3-phosphoglycerol (n-C12:0) + Dodecanoate (n-C12:0) + H+ | periplasm | - | pldA | -
Phospholipase A2 (phosphatidylglycerol, n-C12:0) (periplasm) | H2O + Phosphatidylglycerol (didodecanoyl, n-C12:0) => 1-Acyl-sn-glycero-3-phosphoglycerol (n-C12:0) + Dodecanoate (n-C12:0) + H+ | periplasm | - | pldA | -
Lysophospholipase L1 (2-acylglycerophosphoglycerol, n-C12:0) (periplasm) | 1-Acyl-sn-glycero-3-phosphoglycerol (n-C12:0) + H2O => Dodecanoate (n-C12:0) + Glycerophosphoglycerol + H+ | periplasm | - | tesA | -
Glycerophosphodiester phosphodiesterase (Glycerophosphoglycerol) | Glycerophosphoglycerol + H2O => Glycerol 3-phosphate + Glycerol + H+ | periplasm | 3.1.4.46 | glpQ | -
Cardiolipin synthase (periplasmic, n-C14:0) | 2 Phosphatidylglycerol (ditetradecanoyl, n-C14:0) <=> Cardiolipin (tetratetradecanoyl, n-C14:0) + Glycerol | periplasm | - | cls or ECOK1_0791 | -
Cardiolipin hydrolase (periplasm, n-C14:0) | Cardiolipin (tetratetradecanoyl, n-C14:0) + H2O => H+ + 1,2-ditetradecanoyl-sn-glycerol 3-phosphate + Phosphatidylglycerol (ditetradecanoyl, n-C14:0) | periplasm | - | - | -
Phosphatidate phosphatase (periplasmic, n-C14:0) | H2O + 1,2-ditetradecanoyl-sn-glycerol 3-phosphate => 1,2-Diacyl-sn-glycerol (ditetradecanoyl, n-C14:0) + Phosphate | periplasm | - | pgpB | -
Phospholipase A1 (phosphatidate, n-C14:0) (periplasm) | H2O + 1,2-ditetradecanoyl-sn-glycerol 3-phosphate => 2-tetradecanoyl-sn-glycerol 3-phosphate + Tetradecanoate (n-C14:0) | periplasm | 3.1.1.32 | pldA | -
Phospholipase A2 (phosphatidate, n-C14:0) (periplasm) | H2O + 1,2-ditetradecanoyl-sn-glycerol 3-phosphate => 1-tetradecanoyl-sn-glycerol 3-phosphate + H+ + Tetradecanoate (n-C14:0) | periplasm | 3.1.1.4 | pldA | -
Lysophospholipase L1 (2-acylglycerophosphotidate, n-C14:0) (periplasm) | 1-tetradecanoyl-sn-glycerol 3-phosphate + H2O => Glycerol 3-phosphate + H+ + Tetradecanoate (n-C14:0) | periplasm | 3.1.1.5 | tesA | -
Phospholipase A1 (phosphatidylglycerol, n-C14:0) (periplasm) | H2O + Phosphatidylglycerol (ditetradecanoyl, n-C14:0) => 2-Acyl-sn-glycero-3-phosphoglycerol (n-C14:0) + H+ + Tetradecanoate (n-C14:0) | periplasm | - | pldA | -
Phospholipase A2 (phosphatidylglycerol, n-C14:0) (periplasm) | H2O + Phosphatidylglycerol (ditetradecanoyl, n-C14:0) => 1-Acyl-sn-glycero-3-phosphoglycerol (n-C14:0) + H+ + Tetradecanoate (n-C14:0) | periplasm | - | pldA | -
Lysophospholipase L1 (2-acylglycerophosphoglycerol, n-C14:0) (periplasm) | 1-Acyl-sn-glycero-3-phosphoglycerol (n-C14:0) + H2O => Glycerophosphoglycerol + H+ + Tetradecanoate (n-C14:0) | periplasm | - | tesA | -
Cardiolipin synthase (periplasmic, n-C14:1) | 2 Phosphatidylglycerol (ditetradec-7-enoyl, n-C14:1) <=> Cardiolipin (tetratetradec-7-enoyl, n-C14:1) + Glycerol | periplasm | - | ECOK1_0791 or cls | -
Cardiolipin hydrolase (periplasm, n-C14:1) | Cardiolipin (tetratetradec-7-enoyl, n-C14:1) + H2O => H+ + 1,2-ditetradec-7-enoyl-sn-glycerol 3-phosphate + Phosphatidylglycerol (ditetradec-7-enoyl, n-C14:1) | periplasm | - | - | -
Phosphatidate phosphatase (periplasmic, n-C14:1) | H2O + 1,2-ditetradec-7-enoyl-sn-glycerol 3-phosphate => 1,2-Diacyl-sn-glycerol (ditetradec-7-enoyl, n-C14:1) + Phosphate | periplasm | - | pgpB | -
Phospholipase A1 (phosphatidate, n-C14:1) (periplasm) | H2O + 1,2-ditetradec-7-enoyl-sn-glycerol 3-phosphate => 2-tetradec-7-enoyl-sn-glycerol 3-phosphate + Tetradecenoate (n-C14:1) | periplasm | 3.1.1.32 | pldA | -
Phospholipase A2 (phosphatidate, n-C14:1) (periplasm) | H2O + 1,2-ditetradec-7-enoyl-sn-glycerol 3-phosphate => 1-tetradec-7-enoyl-sn-glycerol 3-phosphate + H+ + Tetradecenoate (n-C14:1) | periplasm | 3.1.1.4 | pldA | -
Lysophospholipase L1 (2-acylglycerophosphotidate, n-C14:1) (periplasm) | 1-tetradec-7-enoyl-sn-glycerol 3-phosphate + H2O => Glycerol 3-phosphate + H+ + Tetradecenoate (n-C14:1) | periplasm | 3.1.1.5 | tesA | -
Phospholipase A1 (phosphatidylglycerol, n-C14:1) (periplasm) | H2O + Phosphatidylglycerol (ditetradec-7-enoyl, n-C14:1) => 2-Acyl-sn-glycero-3-phosphoglycerol (n-C14:1) + H+ + Tetradecenoate (n-C14:1) | periplasm | - | pldA | -
Phospholipase A2 (phosphatidylglycerol, n-C14:1) (periplasm) | H2O + Phosphatidylglycerol (ditetradec-7-enoyl, n-C14:1) => 1-Acyl-sn-glycero-3-phosphoglycerol (n-C14:1) + H+ + Tetradecenoate (n-C14:1) | periplasm | - | pldA | -
Lysophospholipase L1 (2-acylglycerophosphoglycerol, n-C14:1) (periplasm) | 1-Acyl-sn-glycero-3-phosphoglycerol (n-C14:1) + H2O => Glycerophosphoglycerol + H+ + Tetradecenoate (n-C14:1) | periplasm | - | tesA | -
Cardiolipin synthase (periplasmic, n-C16:0) | 2 Phosphatidylglycerol (dihexadecanoyl, n-C16:0) <=> Cardiolipin (tetrahexadecanoyl, n-C16:0) + Glycerol | periplasm | - | ECOK1_0791 or cls | -
Cardiolipin hydrolase (periplasm, n-C16:0) | Cardiolipin (tetrahexadecanoyl, n-C16:0) + H2O => H+ + 1,2-dihexadecanoyl-sn-glycerol 3-phosphate + Phosphatidylglycerol (dihexadecanoyl, n-C16:0) | periplasm | - | - | -
Phosphatidate phosphatase (periplasmic, n-C16:0) | H2O + 1,2-dihexadecanoyl-sn-glycerol 3-phosphate => 1,2-Diacyl-sn-glycerol (dihexadecanoyl, n-C16:0) + Phosphate | periplasm | 3.1.3.4 | pgpB | -
Phospholipase A1 (phosphatidate, n-C16:0) (periplasm) | H2O + 1,2-dihexadecanoyl-sn-glycerol 3-phosphate => 2-hexadecanoyl-sn-glycerol 3-phosphate + Hexadecanoate (n-C16:0) | periplasm | 3.1.1.32 | pldA | -
Phospholipase A2 (phosphatidate, n-C16:0) (periplasm) | H2O + 1,2-dihexadecanoyl-sn-glycerol 3-phosphate => 1-hexadecanoyl-sn-glycerol 3-phosphate + H+ + Hexadecanoate (n-C16:0) | periplasm | 3.1.1.4 | pldA | -
Lysophospholipase L1 (2-acylglycerophosphotidate, n-C16:0) (periplasm) | 1-hexadecanoyl-sn-glycerol 3-phosphate + H2O => Glycerol 3-phosphate + H+ + Hexadecanoate (n-C16:0) | periplasm | 3.1.1.5 | tesA | -
Phospholipase A1 (phosphatidylglycerol, n-C16:0) (periplasm) | H2O + Phosphatidylglycerol (dihexadecanoyl, n-C16:0) => 2-Acyl-sn-glycero-3-phosphoglycerol (n-C16:0) + H+ + Hexadecanoate (n-C16:0) | periplasm | - | pldA | -
Phospholipase A2 (phosphatidylglycerol, n-C16:0) (periplasm) | H2O + Phosphatidylglycerol (dihexadecanoyl, n-C16:0) => 1-Acyl-sn-glycero-3-phosphoglycerol (n-C16:0) + H+ + Hexadecanoate (n-C16:0) | periplasm | - | pldA | -
Lysophospholipase L1 (2-acylglycerophosphoglycerol, n-C16:0) (periplasm) | 1-Acyl-sn-glycero-3-phosphoglycerol (n-C16:0) + H2O => Glycerophosphoglycerol + H+ + Hexadecanoate (n-C16:0) | periplasm | - | tesA | -
Cardiolipin synthase (periplasmic, n-C16:1) | 2 Phosphatidylglycerol (dihexadec-9-enoyl, n-C16:1) <=> Cardiolipin (tetrahexadec-9-enoyl, n-C16:1) + Glycerol | periplasm | - | cls or ECOK1_0791 | -
Cardiolipin hydrolase (periplasm, n-C16:1) | Cardiolipin (tetrahexadec-9-enoyl, n-C16:1) + H2O => H+ + 1,2-dihexadec-9-enoyl-sn-glycerol 3-phosphate + Phosphatidylglycerol (dihexadec-9-enoyl, n-C16:1) | periplasm | - | - | -
Phosphatidate phosphatase (periplasmic, n-C16:1) | H2O + 1,2-dihexadec-9-enoyl-sn-glycerol 3-phosphate => 1,2-Diacyl-sn-glycerol (dihexadec-9-enoyl, n-C16:1) + Phosphate | periplasm | - | pgpB | -
Phospholipase A1 (phosphatidate, n-C16:1) (periplasm) | H2O + 1,2-dihexadec-9-enoyl-sn-glycerol 3-phosphate => 2-hexadec-9-enoyl-sn-glycerol 3-phosphate + Hexadecenoate (n-C16:1) | periplasm | - | pldA | -
Phospholipase A2 (phosphatidate, n-C16:1) (periplasm) | H2O + 1,2-dihexadec-9-enoyl-sn-glycerol 3-phosphate => 1-hexadec-9-enoyl-sn-glycerol 3-phosphate + H+ + Hexadecenoate (n-C16:1) | periplasm | - | pldA | -
Lysophospholipase L1 (2-acylglycerophosphotidate, n-C16:1) (periplasm) | 1-hexadec-9-enoyl-sn-glycerol 3-phosphate + H2O => Glycerol 3-phosphate + H+ + Hexadecenoate (n-C16:1) | periplasm | - | tesA | -
Phospholipase A1 (phosphatidylglycerol, n-C16:1) (periplasm) | H2O + Phosphatidylglycerol (dihexadec-9-enoyl, n-C16:1) => 2-Acyl-sn-glycero-3-phosphoglycerol (n-C16:1) + H+ + Hexadecenoate (n-C16:1) | periplasm | - | pldA | -
Phospholipase A2 (phosphatidylglycerol, n-C16:1) (periplasm) | H2O + Phosphatidylglycerol (dihexadec-9-enoyl, n-C16:1) => 1-Acyl-sn-glycero-3-phosphoglycerol (n-C16:1) + H+ + Hexadecenoate (n-C16:1) | periplasm | - | pldA | -
Lysophospholipase L1 (2-acylglycerophosphoglycerol, n-C16:1) (periplasm) | 1-Acyl-sn-glycero-3-phosphoglycerol (n-C16:1) + H2O => Glycerophosphoglycerol + H+ + Hexadecenoate (n-C16:1) | periplasm | - | tesA | -
Cardiolipin synthase (periplasmic, n-C18:0) | 2 Phosphatidylglycerol (dioctadecanoyl, n-C18:0) <=> Cardiolipin (tetraoctadecanoyl, n-C18:0) + Glycerol | periplasm | - | ECOK1_0791 or cls | -
Cardiolipin hydrolase (periplasm, n-C18:0) | Cardiolipin (tetraoctadecanoyl, n-C18:0) + H2O => H+ + 1,2-dioctadecanoyl-sn-glycerol 3-phosphate + Phosphatidylglycerol (dioctadecanoyl, n-C18:0) | periplasm | - | - | -
Phosphatidate phosphatase (periplasmic, n-C18:0) | H2O + 1,2-dioctadecanoyl-sn-glycerol 3-phosphate => 1,2-Diacyl-sn-glycerol (dioctadecanoyl, n-C18:0) + Phosphate | periplasm | - | pgpB | -
Phospholipase A1 (phosphatidate, n-C18:0) (periplasm) | H2O + 1,2-dioctadecanoyl-sn-glycerol 3-phosphate => 2-octadecanoyl-sn-glycerol 3-phosphate + Octadecanoate (n-C18:0) | periplasm | 3.1.1.32 | pldA | -
Phospholipase A2 (phosphatidate, n-C18:0) (periplasm) | H2O + 1,2-dioctadecanoyl-sn-glycerol 3-phosphate => 1-octadecanoyl-sn-glycerol 3-phosphate + H+ + Octadecanoate (n-C18:0) | periplasm | 3.1.1.4 | pldA | -
Lysophospholipase L1 (2-acylglycerophosphotidate, n-C18:0) (periplasm) | 1-octadecanoyl-sn-glycerol 3-phosphate + H2O => Glycerol 3-phosphate + H+ + Octadecanoate (n-C18:0) | periplasm | 3.1.1.5 | tesA | -
Phospholipase A1 (phosphatidylglycerol, n-C18:0) (periplasm) | H2O + Phosphatidylglycerol (dioctadecanoyl, n-C18:0) => 2-Acyl-sn-glycero-3-phosphoglycerol (n-C18:0) + H+ + Octadecanoate (n-C18:0) | periplasm | - | pldA | -
Phospholipase A2 (phosphatidylglycerol, n-C18:0) (periplasm) | H2O + Phosphatidylglycerol (dioctadecanoyl, n-C18:0) => 1-Acyl-sn-glycero-3-phosphoglycerol (n-C18:0) + H+ + Octadecanoate (n-C18:0) | periplasm | - | pldA | -
Lysophospholipase L1 (2-acylglycerophosphoglycerol, n-C18:0) (periplasm) | 1-Acyl-sn-glycero-3-phosphoglycerol (n-C18:0) + H2O => Glycerophosphoglycerol + H+ + Octadecanoate (n-C18:0) | periplasm | - | tesA | -
Cardiolipin synthase (periplasmic, n-C18:1) | 2 Phosphatidylglycerol (dioctadec-11-enoyl, n-C18:1) <=> Cardiolipin (tetraoctadec-11-enoyl, n-C18:1) + Glycerol | periplasm | - | ECOK1_0791 or cls | -
Cardiolipin hydrolase (periplasm, n-C18:1) | Cardiolipin (tetraoctadec-11-enoyl, n-C18:1) + H2O => H+ + 1,2-dioctadec-11-enoyl-sn-glycerol 3-phosphate + Phosphatidylglycerol (dioctadec-11-enoyl, n-C18:1) | periplasm | - | - | -
Phosphatidate phosphatase (periplasmic, n-C18:1) | H2O + 1,2-dioctadec-11-enoyl-sn-glycerol 3-phosphate => 1,2-Diacyl-sn-glycerol (dioctadec-11-enoyl, n-C18:1) + Phosphate | periplasm | - | pgpB | -
Phospholipase A1 (phosphatidate, n-C18:1) (periplasm) | H2O + 1,2-dioctadec-11-enoyl-sn-glycerol 3-phosphate => 2-octadec-11-enoyl-sn-glycerol 3-phosphate + Octadecenoate (n-C18:1) | periplasm | - | pldA | -
Phospholipase A2 (phosphatidate, n-C18:1) (periplasm) | H2O + 1,2-dioctadec-11-enoyl-sn-glycerol 3-phosphate => 1-octadec-11-enoyl-sn-glycerol 3-phosphate + H+ + Octadecenoate (n-C18:1) | periplasm | - | pldA | -
Lysophospholipase L1 (2-acylglycerophosphotidate, n-C18:1) (periplasm) | 1-octadec-11-enoyl-sn-glycerol 3-phosphate + H2O => Glycerol 3-phosphate + H+ + Octadecenoate (n-C18:1) | periplasm | - | tesA | -
Phospholipase A1 (phosphatidylglycerol, n-C18:1) (periplasm) | H2O + Phosphatidylglycerol (dioctadec-11-enoyl, n-C18:1) => 2-Acyl-sn-glycero-3-phosphoglycerol (n-C18:1) + H+ + Octadecenoate (n-C18:1) | periplasm | - | pldA | -
Phospholipase A2 (phosphatidylglycerol, n-C18:1) (periplasm) | H2O + Phosphatidylglycerol (dioctadec-11-enoyl, n-C18:1) => 1-Acyl-sn-glycero-3-phosphoglycerol (n-C18:1) + H+ + Octadecenoate (n-C18:1) | periplasm | - | pldA | -
Lysophospholipase L1 (2-acylglycerophosphoglycerol, n-C18:1) (periplasm) | 1-Acyl-sn-glycero-3-phosphoglycerol (n-C18:1) + H2O => Glycerophosphoglycerol + H+ + Octadecenoate (n-C18:1) | periplasm | - | tesA | -
Phosphatidylglycerol phosphate phosphatase (periplasm, n-C14:0) | H2O + Phosphatidylglycerophosphate (ditetradecanoyl, n-C14:0) => Phosphatidylglycerol (ditetradecanoyl, n-C14:0) + Phosphate | periplasm | - | pgpA or pgpB | -
Phosphatidylglycerol phosphate phosphatase (periplasm, n-C14:1) | H2O + Phosphatidylglycerophosphate (ditetradec-7-enoyl, n-C14:1) => Phosphatidylglycerol (ditetradec-7-enoyl, n-C14:1) + Phosphate | periplasm | - | pgpA or pgpB | -
Phosphatidylglycerol phosphate phosphatase (periplasm, n-C16:0) | H2O + Phosphatidylglycerophosphate (dihexadecanoyl, n-C16:0) => Phosphatidylglycerol (dihexadecanoyl, n-C16:0) + Phosphate | periplasm | 3.1.3.27 | pgpA or pgpB | -
Phosphatidylglycerol phosphate phosphatase (periplasm, n-C16:1) | H2O + Phosphatidylglycerophosphate (dihexadec-9-enoyl, n-C16:1) => Phosphatidylglycerol (dihexadec-9-enoyl, n-C16:1) + Phosphate | periplasm | 3.1.3.27 | pgpA or pgpB | -
Phosphatidylglycerol phosphate phosphatase (periplasm, n-C18:0) | H2O + Phosphatidylglycerophosphate (dioctadecanoyl, n-C18:0) => Phosphatidylglycerol (dioctadecanoyl, n-C18:0) + Phosphate | periplasm | 3.1.3.27 | pgpA or pgpB | -
Phosphatidylglycerol phosphate phosphatase (periplasm, n-C18:1) | H2O + Phosphatidylglycerophosphate (dioctadec-11-enoyl, n-C18:1) => Phosphatidylglycerol (dioctadec-11-enoyl, n-C18:1) + Phosphate | periplasm | 3.1.3.27 | pgpA or pgpB | -
Phospholipase A1 (phosphatidylethanolamine, n-C12:0) (periplasm) | H2O + Phosphatidylethanolamine (didodecanoyl, n-C12:0) => 2-Acyl-sn-glycero-3-phosphoethanolamine (n-C12:0) + Dodecanoate (n-C12:0) + H+ | periplasm | - | pldA | -
Phospholipase A1 (phosphatidylethanolamine, n-C14:0) (periplasm) | H2O + Phosphatidylethanolamine (ditetradecanoyl, n-C14:0) => 2-Acyl-sn-glycero-3-phosphoethanolamine (n-C14:0) + H+ + Tetradecanoate (n-C14:0) | periplasm | - | pldA | -
Phospholipase A1 (phosphatidylethanolamine, n-C14:1) (periplasm) | H2O + Phosphatidylethanolamine (ditetradec-7-enoyl, n-C14:1) => 2-Acyl-sn-glycero-3-phosphoethanolamine (n-C14:1) + H+ + Tetradecenoate (n-C14:1) | periplasm | - | pldA | -
Phospholipase A1 (phosphatidylethanolamine, n-C16:0) (periplasm) | H2O + Phosphatidylethanolamine (dihexadecanoyl, n-C16:0) => 2-Acyl-sn-glycero-3-phosphoethanolamine (n-C16:0) + H+ + Hexadecanoate (n-C16:0) | periplasm | 3.1.1.32 | pldA | -
Phospholipase A1 (phosphatidylethanolamine, n-C16:1) (periplasm) | H2O + Phosphatidylethanolamine (dihexadec-9enoyl, n-C16:1) => 2-Acyl-sn-glycero-3-phosphoethanolamine (n-C16:1) + H+ + Hexadecenoate (n-C16:1) | periplasm | - | pldA | -
Phospholipase A1 (phosphatidylethanolamine, n-C18:0) (periplasm) | H2O + Phosphatidylethanolamine (dioctadecanoyl, n-C18:0) => 2-Acyl-sn-glycero-3-phosphoethanolamine (n-C18:0) + H+ + Octadecanoate (n-C18:0) | periplasm | 3.1.1.32 | pldA | -
Phospholipase A1 (phosphatidylethanolamine, n-C18:1) (periplasm) | H2O + Phosphatidylethanolamine (dioctadec-11-enoyl, n-C18:1) => 2-Acyl-sn-glycero-3-phosphoethanolamine (n-C18:1) + H+ + Octadecenoate (n-C18:1) | periplasm | - | pldA | -
Phospholipase A2 (phosphatidylethanolamine, n-C12:0) (periplasm) | H2O + Phosphatidylethanolamine (didodecanoyl, n-C12:0) => 1-Acyl-sn-glycero-3-phosphoethanolamine (n-C12:0) + Dodecanoate (n-C12:0) + H+ | periplasm | - | pldA | -
Lysophospholipase L1 (2-acylglycerophosphoethanolamine, n-C12:0) (periplasm) | 1-Acyl-sn-glycero-3-phosphoethanolamine (n-C12:0) + H2O => Dodecanoate (n-C12:0) + Sn-Glycero-3-phosphoethanolamine + H+ | periplasm | - | tesA | -
Glycerophosphodiester phosphodiesterase (Glycerophosphoethanolamine) | Sn-Glycero-3-phosphoethanolamine + H2O => Ethanolamine + Glycerol 3-phosphate + H+ | periplasm | 3.1.4.46, 3.1.4.2 | glpQ | -
Phospholipase A2 (phosphatidylethanolamine, n-C14:0) (periplasm) | H2O + Phosphatidylethanolamine (ditetradecanoyl, n-C14:0) => 1-Acyl-sn-glycero-3-phosphoethanolamine (n-C14:0) + H+ + Tetradecanoate (n-C14:0) | periplasm | - | pldA | -
Lysophospholipase L1 (2-acylglycerophosphoethanolamine, n-C14:0) (periplasm) | 1-Acyl-sn-glycero-3-phosphoethanolamine (n-C14:0) + H2O => Sn-Glycero-3-phosphoethanolamine + H+ + Tetradecanoate (n-C14:0) | periplasm | - | tesA | -
Phospholipase A2 (phosphatidylethanolamine, n-C14:1) (periplasm) | H2O + Phosphatidylethanolamine (ditetradec-7-enoyl, n-C14:1) => 1-Acyl-sn-glycero-3-phosphoethanolamine (n-C14:1) + H+ + Tetradecenoate (n-C14:1) | periplasm | - | pldA | -
Lysophospholipase L1 (2-acylglycerophosphoethanolamine, n-C14:1) (periplasm) | 1-Acyl-sn-glycero-3-phosphoethanolamine (n-C14:1) + H2O => Sn-Glycero-3-phosphoethanolamine + H+ + Tetradecenoate (n-C14:1) | periplasm | - | tesA | -
Phospholipase A2 (phosphatidylethanolamine, n-C16:0) (periplasm) | H2O + Phosphatidylethanolamine (dihexadecanoyl, n-C16:0) => 1-Acyl-sn-glycero-3-phosphoethanolamine (n-C16:0) + H+ + Hexadecanoate (n-C16:0) | periplasm | - | pldA | -
Lysophospholipase L1 (2-acylglycerophosphoethanolamine, n-C16:0) (periplasm) | 1-Acyl-sn-glycero-3-phosphoethanolamine (n-C16:0) + H2O => Sn-Glycero-3-phosphoethanolamine + H+ + Hexadecanoate (n-C16:0) | periplasm | - | tesA | -
Phospholipase A2 (phosphatidylethanolamine, n-C16:1) (periplasm) | H2O + Phosphatidylethanolamine (dihexadec-9enoyl, n-C16:1) => 1-Acyl-sn-glycero-3-phosphoethanolamine (n-C16:1) + H+ + Hexadecenoate (n-C16:1) | periplasm | - | pldA | -
Lysophospholipase L1 (2-acylglycerophosphoethanolamine, n-C16:1) (periplasm) | 1-Acyl-sn-glycero-3-phosphoethanolamine (n-C16:1) + H2O => Sn-Glycero-3-phosphoethanolamine + H+ + Hexadecenoate (n-C16:1) | periplasm | - | tesA | -
Phospholipase A2 (phosphatidylethanolamine, n-C18:0) (periplasm) | H2O + Phosphatidylethanolamine (dioctadecanoyl, n-C18:0) => 1-Acyl-sn-glycero-3-phosphoethanolamine (n-C18:0) + H+ + Octadecanoate (n-C18:0) | periplasm | - | pldA | -
Lysophospholipase L1 (2-acylglycerophosphoethanolamine, n-C18:0) (periplasm) | 1-Acyl-sn-glycero-3-phosphoethanolamine (n-C18:0) + H2O => Sn-Glycero-3-phosphoethanolamine + H+ + Octadecanoate (n-C18:0) | periplasm | - | tesA | -
Phospholipase A2 (phosphatidylethanolamine, n-C18:1) (periplasm) | H2O + Phosphatidylethanolamine (dioctadec-11-enoyl, n-C18:1) => 1-Acyl-sn-glycero-3-phosphoethanolamine (n-C18:1) + H+ + Octadecenoate (n-C18:1) | periplasm | - | pldA | -
Lysophospholipase L1 (2-acylglycerophosphoethanolamine, n-C18:1) (periplasm) | 1-Acyl-sn-glycero-3-phosphoethanolamine (n-C18:1) + H2O => Sn-Glycero-3-phosphoethanolamine + H+ + Octadecenoate (n-C18:1) | periplasm | - | tesA | -